Regulon: FMN regulon
Species: Pasteurella multocida subsp. multocida str. Pm70
Database: RegPrecise 3
Biological process: Riboflavin biosynthesis
Effector: Flavin mononucleotide
Regulator family: RF00050
Regulog: FMN - Pasteurellales
Regulator type: RNA regulatory element
Size: 1 genes in 1 operons
Method: comparative genomics reconstruction; positions are relative to the first gene's start codon

Regulated operons:
Operon ribB
  Element: TGCGCATTCTCAGGG... at -273 (score 124)
  ribB (PM1385): 3,4-dihydroxy-2-butanone 4-phosphate synthase
